MNXR206648: reaction in the MetaNetX namespace

Reaction: 3-oxo-(12Z,15Z,18Z,21Z)-tetracosatetraenoyl-CoA + H(+) + NADPH = 3(S)-hydroxy-tetracosa-12,15,18,21-all-cis-tetraenoyl-CoA + NADP(+)
Mass and charge balanced.
Compounds:
- 3-oxo-(12Z,15Z,18Z,21Z)-tetracosatetraenoyl-CoA (MNXM1102114; chebi:74427), C45H68N7O18P3S, charge -4, SMILES CC/C=C\C/C=C\C/C=C\C/C=C\CCCCCCCCC(=O)CC(=O)SCCNC(=O)CCNC(=O)[C@H](O)C(C)(C)COP(=O)([O-])OP(=O)([O-])OC[C@H]1O[C@@H](N2C=NC3=C2N=CN=C3N)[C@H](O)[C@@H]1OP(=O)([O-])[O-]
- H(+) (MNXM1; mnx:PROTON), H, charge 1, SMILES [H+]
- NADPH (MNXM738702; chebi:57783), C21H26N7O17P3, charge -4, SMILES NC(=O)C1=CN([C@@H]2O[C@H](COP(=O)([O-])OP(=O)([O-])OC[C@H]3O[C@@H](N4C=NC5=C4N=CN=C5N)[C@H](OP(=O)([O-])[O-])[C@@H]3O)[C@@H](O)[C@H]2O)C=CC1
- 3(S)-hydroxy-tetracosa-12,15,18,21-all-cis-tetraenoyl-CoA (MNXM1560352; vmhM:CE4849), C45H70N7O18P3S, charge -4, SMILES CCC=CCC=CCC=CCC=CCCCCCCCCC(O)CC(=O)SCCN=C([O-])CCN=C([O-])C(O)C(C)(C)COP(=O)(O)OP(=O)(O)OCC1OC(N2C=NC3=C(N)N=CN=C32)C(O)C1OP(=O)([O-])[O-]
- NADP(+) (MNXM5; chebi:58349), C21H25N7O17P3, charge -3, SMILES NC(=O)C1=CC=C[N+]([C@@H]2O[C@H](COP(=O)([O-])OP(=O)([O-])OC[C@H]3O[C@@H](N4C=NC5=C4N=CN=C5N)[C@H](OP(=O)([O-])[O-])[C@@H]3O)[C@@H](O)[C@H]2O)=C1

The same reaction in each source database:
- VMH RE3175C: h + Nicotinamide adenine dinucleotide phosphate - reduced + 3-oxo-tetracosa-12,15,18,21-all-cis-tetraenoyl-CoA => Nicotinamide adenine dinucleotide phosphate + 3(S)-hydroxy-tetracosa-12,15,18,21-all-cis-tetraenoyl-CoA
- VMH RE3175R: h + Nicotinamide adenine dinucleotide phosphate - reduced + 3-oxo-tetracosa-12,15,18,21-all-cis-tetraenoyl-CoA => Nicotinamide adenine dinucleotide phosphate + 3(S)-hydroxy-tetracosa-12,15,18,21-all-cis-tetraenoyl-CoA
